Pathway figure: When metabolic prowess is too much of a good thing: how carbon catabolite repression and metabolic versatility impede production of esterified A,omega-diols in Pseudomonas putida KT2440
Paper: When metabolic prowess is too much of a good thing: how carbon catabolite repression and metabolic versatility impede production of esterified α,ω-diols in Pseudomonas putida KT2440. Chunzhe Lu, et al. Biotechnol Biofuels. 2021;14:218. PMC8606055, F1

Caption: a Mechanism of Crc/Hfq binding to attachment sites (AS) on mRNA of target genes. RBS: ribosome binding site. b Mechanism of catabolite repression on alkBGTL when glucose and n-alkanes are fed. AlkS activator of alkane degradation pathway, Crc global regulator of carbon catabolite repression, Cyo cytochrome o ubiquinol oxidase, B AlkB, alkane monooxygenase, F AlkF, rubredoxin which is indispensable for AlkB activity, G AlkG, rubredoxin, L AlkL, outer membrane protein, T AlkT, rubredoxin reductase, S AlkS, activator of alkane degradation pathway, PalkS2 promoter of AlkS with efficient transcription in presence of alkanes, PalkS1 promoter of AlkS in absence of alkanes, PalkB promoter of AlkB
